A human disease entry

[Genes]
  (ACHM2) CNGA3 (cyclic nucleotide gated channel subunit alpha 3)
  (ACHM3) CNGB3 (cyclic nucleotide gated channel subunit beta 3)
  (ACHM4) GNAT2 (G protein subunit alpha transducin 2)
  (ACHM5) PDE6C (phosphodiesterase 6C)
  (ACHM6) PDE6H (phosphodiesterase 6H)
  (ACHM7) ATF6 (activating transcription factor 6)

[Pathways]
  Purine metabolism (hsa00230)
  cAMP signaling pathway (hsa04024)
  Phototransduction (hsa04744)

The disease described above: Achromatopsia
KEGG disease H00971
Also called: Rod monochromacy
Category: Nervous system disease

Achromatopsia (Rod monochromacy/ACHM) is an autosomal recessive retinal dystrophy with a prevalence of 1 in 33,000 individuals. It is characterized by low visual acuity, photophobia, nystagmus, difficulty in color discrimination, and no recordable cone function in electroretinography with normal rod functions. The condition is caused by genetic defects affecting crucial components of the cone photoreceptor signaling.

[Classification]
  Human diseases in ICD-11 classification > 09 Diseases of the visual system > Disorders of the eyeball posterior segment > Disorders of the retina > 9B70  Inherited retinal dystrophies
  Human diseases in ICD-11 classification > 09 Diseases of the visual system > Impairment of visual functions > 9D44  Impairment of colour vision

[Comment]
  A form of achromatopsia previously designated ACHM1 was later found to be the same as ACHM3.

[Cross-references]
  ICD-11: 9D44 9B70
  MeSH: D003117
  OMIM: 216900 262300 613856 613093 610024 616517

[References]
  Simunovic MP. Colour vision deficiency. Eye (Lond) 24:747-55 (2010) doi:10.1038/eye.2009.251
  Kohl S et al. Total colourblindness is caused by mutations in the gene encoding the alpha-subunit of the cone photoreceptor cGMP-gated cation channel. Nat Genet 19:257-9 (1998) PMID:9662398 [ACHM2]
  Azam M et al. Novel CNGA3 and CNGB3 mutations in two Pakistani families with achromatopsia. Mol Vis 16:774-81 (2010) PMID:20454696 [ACHM2_3]
  Aligianis IA et al. Mapping of a novel locus for achromatopsia (ACHM4) to 1p and identification of a germline mutation in the alpha subunit of cone transducin (GNAT2). J Med Genet 39:656-60 (2002) PMID:12205108 [ACHM4]
  Chang B et al. A homologous genetic basis of the murine cpfl1 mutant and human achromatopsia linked to mutations in the PDE6C gene. Proc Natl Acad Sci U S A 106:19581-6 (2009) PMID:19887631 [ACHM5]
  Kohl S et al. A nonsense mutation in PDE6H causes autosomal-recessive incomplete achromatopsia. Am J Hum Genet 91:527-32 (2012) PMID:22901948 [ACHM6]
  Ansar M et al. Mutation of ATF6 causes autosomal recessive achromatopsia. Hum Genet 134:941-50 (2015) PMID:26063662 [ACHM7]
